2,5-dimethyl-4-benzoquinone
Mus musculus, Comparative Toxicogenomics Database, MeSH C020617

Interactions in context:
- 2,5-dimethyl-4-benzoquinone inhibits the reaction [Thioacetamide results in increased expression of ACTA2 mRNA] (PMID 31935363)
- 2,5-dimethyl-4-benzoquinone inhibits the reaction [Thioacetamide results in increased expression of ACTA2 protein] (PMID 31935363)
- 2,5-dimethyl-4-benzoquinone inhibits the reaction [Thioacetamide results in increased expression of COL1A1 mRNA] (PMID 31935363)
- 2,5-dimethyl-4-benzoquinone inhibits the reaction [Thioacetamide results in increased expression of TIMP1 mRNA] (PMID 31935363)
- 2,5-dimethyl-4-benzoquinone inhibits the reaction [Thioacetamide results in increased expression of TIMP1 protein] (PMID 31935363)

Effects on cell and tissue processes:
- 2,5-dimethyl-4-benzoquinone inhibits the reaction [Thioacetamide results in increased lipid oxidation], in Liver (PMID 31935363)
- 2,5-dimethyl-4-benzoquinone inhibits the reaction [[Thioacetamide results in increased lipid oxidation] which results in increased abundance of Malondialdehyde], in Liver (PMID 31935363)
- 2,5-dimethyl-4-benzoquinone inhibits the reaction [Thioacetamide results in increased positive regulation of collagen biosynthetic process], in Liver (PMID 31935363)
